Regulated operon: ylqB
Organism: Bacillus subtilis 168
Source: DBTBS 4.1

Genes
Genes Synonyms Direction Genome position Function COG ID
ylqB
- 1671166..1671651 COG5266P

Operon evidence: Northern blotting (0.5 kb transcript)
Reference: Serizawa M, et al. (2004)

Promoters

Binding factor Regulation Location Absolute position Binding seq.(cis-element) Experimental evidence
SigD Promoter ND 1671669..1671718 AAATACGCTAAATATCATCCAATTTATTCCGATATTGTATATGAACCCTA Serizawa M, et al. (2004): AR NB

Terminator

Terminator sequence Absolute position Position from stop codon Free energy [kcal/mol] Downstream of
AAAAAGGCCCCAAGATGTTGGGGCCTTTTTCTTAATCGTC
     >>>>>>>>    <<<<<<<<
1671136..1671155
11..30
-16.9
ylqB
